Vasculopathy in COVID-19
Vasculopathy in COVID-19. Robert Flaumenhaft, et al. Blood. 2022 Jul 21;140(3):222-235. PMC8736280, F1

Endothelial mechanisms that maintain vascular quiescence and vessel patency. The quiescent endothelium depicted in the center of the figure features a rich glycocalyx covering its inner surface (black lines) and is surrounded by pericytes (dark green) on its out surface. Circulating cells move freely within its lumen. The endothelium has several receptor systems that mediate constitutive cytoprotective signaling (green background). (Panel 1) Activation of Tie2 (blue) by multimeric angiopoitein-1 (orange). Clustering of Tie2 by angiopoieitin-1 results in phosphorylation of the Tie2 cytoplasmic tail. Stimulation of Tie2 also promotes barrier function via activation of Rac1. (Panel 2) Although ACE produces angiotensin II, which can stimulate inflammatory signaling, the resting endothelium expresses ACE2, which cleaves angiotensin II into Ang(1-7). Ang(1-7) binds to MAS1, resulting in cytoprotective signaling. (Panel 3) The endothelium expresses thrombomodulin (TM), which binds thrombin (IIa) and occludes its fibrin binding site, modifying its substrate specificity. TM is closely associated with the endothelial protein C receptor (EPCR), which binds protein C (PC) enabling it to be cleaved by thrombin and generate activated protein C (APC). APC is a potent anticoagulant that cleaves factors Va and VIIIa. It also cleaves protease-activated receptor 1 (PAR1) at a noncanonical cleavage site, stimulating cytoprotective signaling. Antithrombotic mechanisms are indicated with yellow background. (Panel 4) The endothelium expresses tissue factor pathway inhibitor-β (TFPIβ), which associates with the membrane surface via a glycosylphosphatidylinositol (GPI) anchor. TFPIβ binds to both factor VIIa (FVIIa) and factor Xa (FXa) via its kunitz domains (red), thereby inhibiting the ability of tissue factor (TF) to activate coagulation. (Panel 5): Fibrin is cleared from the vasculature by plasmin degradation. Endothelial cells secrete both tissue plasminogen activator (tPA) and urokinase plasminogen activation (uPA), which binds to the urinokinase plasminogen activator receptor (uPAR). Plasminogen activators convert plasminogen to plasmin, which cleaves fibrin, resulting in generation of fibrin degradation products (FDPs) and d-dimer. Plasminogen activator inhibitors 1 and 2 (PAI-1 and PAI-2) inhibit tPA and uPA. (Panel 6) Several surface proteins inhibit inappropriate complement activation. These include the type 1 membrane protein CD46 that inactivates C3b and C4b, the GPI-linked membrane protein CD55 (or complement decay-accelerating factor) that prevents formation of C3-convertase and C5-convertase, and the GPI-linked membrane protein CD59 that prevents C9 polymerization, thereby blocking formation of the membrane attack complex (MAC). (Panel 7) The endothelium also elaborates nitric oxide (NO) and PGI2 to maintain platelets in a resting state. These mechanisms maintain blood flow as depicted in the schematic of a resting venule in the center of the figure: endothelium (pink rectangular cells), glycocalyx (black), platelets (beige), neutrophils (pink nucleated cells), monocytes (irregular cells with purple nucleus), and lymphocytes (blue). (Panel 8) Healthy endothelium is coated with a thick glycocalyx consisting of heparan sulfate and chondroitin sulfate attached to syndecan, hyaluronan, and glypican-1. This physical barrier buffers oncotic forces across the vessel wall and limits interaction with leukocytes and platelets. (Panel 9) Maintenance of endothelial cell barrier function (orange background) is an active process. Fluid and leukocyte extravasation is prevented by tight junctions containing junctional adhesion molecules and claudins and adherens junctions containing VE-cadherin. Activation of Tie2 by Angpt-1 or the sphingosine 1-phosphate receptor 1 (S1PR1) by sphingosine 1-phosphate (S1P) maintains cortical actin networks and promotes VE-cadherin adherens junctions at the cell surface. Cytoprotective signaling through EPCR and Tie2 inhibits activation of the inflammatory and prothrombotic transcription factor NF-κB. Laminar blood flow activates transcription factors KLF2 and KLF4, which promote maintenance of vascular tone via expression of nitric oxide synthase and C-natriuretic peptide (CNP) and reduce inflammation and thrombosis by increasing Tie2 and TM expression. Tonic bradykinin (BK) signaling through the constitutive bradykinin receptor 2 (B2R) and Angiotensin1-7 (Ang1-7) activation of the Mas1 receptor promotes vascular tone via NO synthase and suppressing inflammation. ACE, angiotensin-converting enzyme.

Automatic matches of the figure's words to Homo sapiens gene names (unchecked): ACE, RAC1, ACE2, MAS1, CDH5, KLF2, CNP, PC, APC, CS, FDPS, PLG, CD55, CD59
